Pathway figure: Inhibition of IKKB/NFKB signaling pathway to improve Dasatinib efficacy in suppression of cisplatin-resistant head and neck squamous cell carcinoma
Paper: Inhibition of IKKβ/NF-κB signaling pathway to improve Dasatinib efficacy in suppression of cisplatin-resistant head and neck squamous cell carcinoma. Zejia Yang, et al. Cell Death Discov. 2020;6:36. PMC7229171, Fig. 8
Possible Homo sapiens genes, matched automatically to the figure's text: SRC, CHUK, ETS1, NFKB1, NFKB2, REL, RELA, RELB

Caption: Dasatinib inhibited SRC activity and lowered ETS-1 expression, but induced the IKK/NF-κB pathway, while the IKKβ inhibitor CmpdA blocked Dasatinib induction of IKK/NF-κB. A combination of Dasatinib and CmpdA led to significant inhibition of ETS-1 and IKK/NF-κB as well as cell proliferation and survival.
